Peroxisome proliferator activated-receptor gamma (gene ppar gamma2, UniProt Q9UEF6, HMDBP11390)

Organism: Homo sapiens
General function: Involved in receptor activity

Associated metabolites:
Tridecanoic acid; Myristic acid; Palmitic acid; Heptadecanoyl CoA; Stearic acid; Arachidonic acid; Arachidic acid; Heptadecanoic acid; Pentadecanoic acid